CAMKK1: pathway-derived functional interactions
Reactome functional interaction network. Organism: Homo sapiens.

CAMKK1 acts on [catalysis] CAMK1, CAMK4.
CAMKK1 is functionally linked, without direction, to [same complex, same reaction] CALM3.